Organism: Homo sapiens
Source: Lambert2018, binding domain

Members (5):
- APOA4, TEAD1, TEAD2, TEAD3, TEAD4

Category: TEA